N-Acylphosphatidylethanolamines (cpd27581) in ModelSEED biochemistry

formula C8H10NO9PR3, charge -1; SMILES *C(=O)NCCOP(=O)([O-])OC[C@@H](COC(*)=O)OC(*)=O

Synonyms: NAPE; an N-acylphosphatidylethanolamine

MetaCyc N-Acylphosphatidylethanolamines

Formed in:
- Lecithin + L-1-PHOSPHATIDYL-ETHANOLAMINE <=> H+ + 2-Acylglycero-Phosphocholines + N-Acylphosphatidylethanolamines (rxn60634)
Consumed in:
- H2O + N-Acylphosphatidylethanolamines <=> DIACYLGLYCEROL-PYROPHOSPHATE + N-Acylethanolamines (rxn22399, EC 3.1.4.54)
- H2O + N-Acylphosphatidylethanolamines <=> H+ + L-PHOSPHATIDATE + N-Acylethanolamines (rxn41277, EC 3.1.4.54)
- H2O + N-Acylphosphatidylethanolamines <=> Fatty-Acids + an N-acyl-2-lysophosphatidylethanolamine (rxn57043)
- H2O + N-Acylphosphatidylethanolamines <=> Fatty-Acids + an N-acyl-1-lysophosphatidylethanolamine (rxn58785)